Reaction: (2S)-2-Nitrosobutanedioate + NADPH + H+ + Oxygen <=> (2S)-2-Nitrobutanedioate + NADP+ + H2O
KEGG reaction R12911

## Equation
(2S)-2-Nitrosobutanedioate + NADPH + H+ + Oxygen <=> (2S)-2-Nitrobutanedioate + NADP+ + H2O

## Compounds
  H2O (C00001, H2O)
  NADPH (C00005, C21H30N7O17P3)
  NADP+ (C00006, C21H29N7O17P3)
  Oxygen (C00007, O2)
  H+ (C00080, H)
  (2S)-2-Nitrosobutanedioate (C22334, C4H5NO5)
  (2S)-2-Nitrobutanedioate (C22388, C4H5NO6)

## Enzymes
  L-aspartate N-monooxygenase (nitrosuccinate-forming) (EC 1.14.13.248)

## Comment
  the last step of four-step reaction (see R12907, R12908+R12909+R12910+R12911)

## Cross-references
  RHEA: 69043
